MNXR166197: trans-acenaphthene-1,2-diol dehydrogenase

Reaction: 2 H(+) + acenaphthene-1,2-dione + 2 NADPH = (+-)-trans-acenaphthene-1,2-diol + 2 NADP(+)
Mass and charge balanced.
Compounds:
- H(+) (MNXM1; mnx:PROTON), H, charge 1, SMILES [H+]
- acenaphthene-1,2-dione (MNXM3892; chebi:15342), C12H6O2, charge 0, SMILES O=C1C(=O)C2=C3C(=CC=C2)C=CC=C13
- NADPH (MNXM738702; chebi:57783), C21H26N7O17P3, charge -4, SMILES NC(=O)C1=CN([C@@H]2O[C@H](COP(=O)([O-])OP(=O)([O-])OC[C@H]3O[C@@H](N4C=NC5=C4N=CN=C5N)[C@H](OP(=O)([O-])[O-])[C@@H]3O)[C@@H](O)[C@H]2O)C=CC1
- (+-)-trans-acenaphthene-1,2-diol (MNXM3731; chebi:28395), C12H10O2, charge 0, SMILES O[C@@H]1C2=CC=CC3=CC=CC(=C32)[C@H]1O
- NADP(+) (MNXM5; chebi:58349), C21H25N7O17P3, charge -3, SMILES NC(=O)C1=CC=C[N+]([C@@H]2O[C@H](COP(=O)([O-])OP(=O)([O-])OC[C@H]3O[C@@H](N4C=NC5=C4N=CN=C5N)[C@H](OP(=O)([O-])[O-])[C@@H]3O)[C@@H](O)[C@H]2O)=C1
EC numbers: 1.10.1.1 (trans-acenaphthene-1,2-diol dehydrogenase)

The same reaction in each source database:
- Rhea 22184: (+-)-trans-acenaphthene-1,2-diol + 2 NADP(+) = acenaphthene-1,2-dione + 2 NADPH + 2 H(+)
